MNXR207043: reaction in the MetaNetX namespace

Reaction: PMF (MNXM01) [side 1] + Tryptophanyl-Tyrosyl-Tyrosine (MNXM1560791) [side 1] = PMF (MNXM01) [side 2] + Tryptophanyl-Tyrosyl-Tyrosine (MNXM1560791) [side 2]
Mass and charge balanced. Transport between compartments.
Compounds:
- PMF (MNXM01; mnx:PMF), H, charge 1, SMILES [H+]
- Tryptophanyl-Tyrosyl-Tyrosine (MNXM1560791; vmhM:trptyrtyr), C29H30N4O6, charge 0, SMILES NC(CC1=CNC2=CC=CC=C12)C(O)=NC(CC1=CC=C(O)C=C1)C(O)=NC(CC1=CC=C(O)C=C1)C(=O)O

The same reaction in each source database:
- VMH TRPTYRTYRt: h [extracellular] + Tryptophanyl-Tyrosyl-Tyrosine [extracellular] => h [cytosol] + Tryptophanyl-Tyrosyl-Tyrosine [cytosol]
